Protein: Klc1 (kinesin light chain 1)
Species: Rattus norvegicus
Database: PhosphoSitePlus regulatory sites
Protein type: Microtubule-binding; Motor
UniProt: P37285

Modified sites with a known effect (1):
- S460 phosphorylation: YKACKVDsPTVTTTL | function: molecular association, regulation | protein binding: CLSTN1 (disrupted) | PMID 21385839
